Breaking the aging epigenetic barrier
Breaking the aging epigenetic barrier. Sweta Sikder, et al. Front Cell Dev Biol. 2022;10:943519. PMC9366916, F3

Cellular senescence triggered by different stress signals: Different exogenous and endogenous events trigger a stress response pathway. The stress elicits a DNA damage responsive pathway via ATM/ATR converging onto p53 which decides the cellular fate either to cell death or cell growth arrest.

Candidate Homo sapiens genes, from OCR of the figure and alias matching: ATM, RAD50, ATR
Candidate Mus musculus genes, from OCR of the figure and alias matching: Atm, Rad50, Atr
